MNXR105619: Y+LAT2 Utilized transport

Reaction: Na(+) [side 1] + glycine [side 1] + L-phenylalanine [side 2] = Na(+) [side 2] + glycine [side 2] + L-phenylalanine [side 1]
Mass and charge balanced. Transport between compartments.
Compounds:
- Na(+) (MNXM27; chebi:29101), Na, charge 1, SMILES [Na+]
- glycine (MNXM29; chebi:57305), C2H5NO2, charge 0, SMILES [NH3+]CC(=O)[O-]
- L-phenylalanine (MNXM741664; chebi:58095), C9H11NO2, charge 0, SMILES [NH3+][C@@H](CC1=CC=CC=C1)C(=O)[O-]

The same reaction in each source database:
- BiGG r1677 (Y+LAT2 Utilized transport): Glycine [cytosol] + Sodium [cytosol] + L-Phenylalanine [extracellular] = L-Phenylalanine [cytosol] + Glycine [extracellular] + Sodium [extracellular]
- VMH r1677: Sodium [extracellular] + Glycine [extracellular] + L-phenylalanine [cytosol] => Sodium [cytosol] + Glycine [cytosol] + L-phenylalanine [extracellular]
